MNXR130926: sterol esterase

Reaction: cholesteryl acetate + H2O = H(+) + acetate + Cholesterol
Mass and charge balanced.
Compounds:
- cholesteryl acetate (MNXM1108243; chebi:78242), C29H48O2, charge 0, SMILES CC(=O)O[C@H]1CC[C@@]2(C)C(=CC[C@H]3[C@@H]4CC[C@H]([C@H](C)CCCC(C)C)[C@@]4(C)CC[C@@H]32)C1
- H2O (WATER; mnx:WATER), H2O, charge 0, SMILES [H]O[H]
- H(+) (MNXM1; mnx:PROTON), H, charge 1, SMILES [H+]
- acetate (MNXM26; chebi:30089), C2H3O2, charge -1, SMILES CC(=O)[O-]
- Cholesterol (MNXM726123; sabiorkM:1964), C27H46O, charge 0, SMILES CC(C)CCC[C@@H](C)[C@H]1CC[C@H]2[C@@H]3CC=C4C[C@@H](O)CC[C@]4(C)[C@H]3CC[C@]12C
EC numbers: 3.1.1.13 (sterol esterase)

The same reaction in each source database:
- SABIO-RK 11931: H2O + Cholesteryl acetate = Acetate + Cholesterol
